A KEGG ortholog group

Pathways
* Vibrio cholerae infection (map05110)
* Biofilm formation - Vibrio cholerae (map05111)

Modules
* Vibrio cholerae pathogenicity signature, toxin coregulated pilus (M00852)

Functional classification
* KEGG Orthology (KO) > Brite Hierarchies > Protein families: signaling and cellular processes > Secretion system
* Secretion system > Type II secretion system > Toxin co-regulated pilus biosynthesis protein

The ortholog described above: toxin coregulated pilus biosynthesis protein D
KEGG ortholog K10933
Symbol: tcpD

References
* Ogierman MA and Manning PA. TCP pilus biosynthesis in Vibrio cholerae O1: gene sequence of tcpC encoding an outer membrane lipoprotein. FEMS Microbiol Lett 76:179-84 (1992) PMID:1358749
